Possible Homo sapiens genes, matched automatically to the figure's text: APOA1, LCAT, ABCA1, MTTP, LDLR, LPL, APOC3, APOC2, PLTP

Caption: Representation of metabolic pathways of lipoprotein. Chylomicrons are synthesized from the intestine and are elaborated by the members of the low-density lipoprotein (LDL) receptors. Very low-density lipoprotein (VLDL)/intermediate density lipoprotein (IDL)/LDL particles are produced by the liver and the LDL clearance is due to the LDH receptors. The high-density lipoprotein (HDL) metabolic pathway involves the synthesis of discoidal HDLs and the formation of mature spherical HDLs. Their clearance is due to the action of the SR-BI receptor. The exchange of lipids between HDLs, chylomicrons, chylomicron remnants, and VLDLs is also represented. LPLs are essential for the conversion from chylomicron (CM) to CM remnants in the exogenous pathway and from VLDLs to LDLs in the endogenous pathway. Apolipoprotein C-II (APOC2) is a critical factor for LPL activity. Apolipoprotein C-III (APOC3) competes with LPL for binding to lipid emulsion particles. MTTP: microsomal triglyceride transfer protein; CEPT: cholesteryl ester transfer protein; LPL: lipoprotein lipase; PLTP: phospholipid transfer protein; ABCA1: ATP-binding cassette transporter; ApoB100: apolipoprotein B; ApoB48: apolipoprotein B48; LCAT: lecithin–cholesterol acyltransferase
Paper: Protective Effects of High-Density Lipoprotein on Cancer Risk: Focus on Multiple Myeloma. Alessandro Allegra, et al. Biomedicines. 2024 Mar;12(3). PMC10967848, F1
Pathway figure: Representation of metabolic pathways of lipoprotein
